NRG1-TACSTD2 complex
Homo sapiens, CORUM

NRG1 interacts with TACSTD2(TORP2), and when TACSTD2 is lost, an increase in surface expression of NRG1, NRG1 cleavage, and ErbB3 activation occurs.

Synonyms: NRG1-TORP2 complex
Functions: regulation of cell growth; plasma membrane; regulation of ERBB3 signaling pathway
Disease: Expression of TACSTD2(TORP2) is significantly reduced or lost in mesenchymal HNSCC (head and neck squamous cell cancer) tumors. However, ectopic TACSTD2 expression was shown to promote tumor growth in other cell types such as pancreatic cancer cells.
Cell line: SSC1 cells
Purification: coimmunoprecipitation
Reference: PMID 25238142

Subunits (2):
- NRG1 (neuregulin 1): Pro-neuregulin-1, membrane-bound isoform
- TACSTD2 (tumor associated calcium signal transducer 2): Tumor-associated calcium signal transducer 2
